L-leucine biosynthesis
Organism: Saccharomyces cerevisiae S288C
Type: Gene Ontology causal activity model

Activities:
1. 2-isopropylmalate synthase activity, enabled by LEU4 [GO_REF:0000123]
   3-methyl-2-oxobutanoate + water + acetyl-CoA(4-) => (2S)-2-isopropylmalate(2-) + hydron + coenzyme A(4-) [GO_REF:0000123]
   occurs in: cytosol [GO_REF:0000123]
   part of: L-leucine biosynthetic process [GO_REF:0000123]
   provides input for step 3 (LEU1 3-isopropylmalate dehydratase activity) [GO_REF:0000123]
2. 2-isopropylmalate synthase activity, enabled by LEU9 [GO_REF:0000123]
   3-methyl-2-oxobutanoate + water + acetyl-CoA(4-) => (2S)-2-isopropylmalate(2-) + hydron + coenzyme A(4-) [GO_REF:0000123]
   occurs in: cytosol [GO_REF:0000123]
   part of: L-leucine biosynthetic process [GO_REF:0000123]
   provides input for step 3 (LEU1 3-isopropylmalate dehydratase activity) [GO_REF:0000123]
3. 3-isopropylmalate dehydratase activity, enabled by LEU1 [GO_REF:0000123]
   (2S)-2-isopropylmalate(2-) => (2R,3S)-3-isopropylmalate(2-) [GO_REF:0000123]
   occurs in: cytosol [GO_REF:0000123]
   part of: L-leucine biosynthetic process [GO_REF:0000123]
   provides input for step 4 (LEU2 3-isopropylmalate dehydrogenase activity) [GO_REF:0000123]
4. 3-isopropylmalate dehydrogenase activity, enabled by LEU2 [GO_REF:0000123]
   (2R,3S)-3-isopropylmalate(2-) + NAD(1-) => carbon dioxide + 4-methyl-2-oxopentanoate + NADH(2-) [GO_REF:0000123]
   occurs in: cytosol [GO_REF:0000123]
   part of: L-leucine biosynthetic process [GO_REF:0000123]
   provides input for step 6 (BAT1 L-isoleucine:2-oxoglutarate transaminase activity) [GO_REF:0000123]; step 5 (BAT2 L-isoleucine:2-oxoglutarate transaminase activity) [GO_REF:0000123]
5. L-isoleucine:2-oxoglutarate transaminase activity, enabled by BAT2 [GO_REF:0000123]
   4-methyl-2-oxopentanoate + L-glutamate(1-) => L-leucine zwitterion + 2-oxoglutarate(2-) [GO_REF:0000123]
   occurs in: cytosol [GO_REF:0000123]
   part of: L-leucine biosynthetic process [GO_REF:0000123]
6. L-isoleucine:2-oxoglutarate transaminase activity, enabled by BAT1 [GO_REF:0000123]
   4-methyl-2-oxopentanoate + L-glutamate(1-) => 2-oxoglutarate(2-) + L-leucine zwitterion [GO_REF:0000123]
   occurs in: cytosol [GO_REF:0000123]
   part of: L-leucine biosynthetic process [GO_REF:0000123]

Gene products: BAT1, BAT2, LEU1, LEU2, LEU4, LEU9